A KEGG ortholog group

## Reactions catalysed
  all-trans-Phytoene + Acceptor <=> all-trans-Phytofluene + Reduced acceptor (R04786)
  all-trans-Phytofluene + Acceptor <=> all-trans-zeta-Carotene + Reduced acceptor (R04787)
  15-cis-Phytoene <=> 9,9'-dicis-zeta-Carotene (R07510)
  15-cis-Phytoene + 2 Plastoquinone <=> 9,15,9'-tricis-zeta-Carotene + 2 Plastoquinol (R09652)
  15-cis-Phytoene + Plastoquinone <=> 15,9'-dicis-Phytofluene + Plastoquinol (R09653)
  15,9'-dicis-Phytofluene + Plastoquinone <=> 9,15,9'-tricis-zeta-Carotene + Plastoquinol (R09654)

## Pathways
  Carotenoid biosynthesis (map00906)
  Metabolic pathways (map01100)
  Biosynthesis of secondary metabolites (map01110)

## Modules
  Lycopene biosynthesis, geranylgeranyl-PP => lycopene (M00097)

## Functional classification
  Enzymes > 1. Oxidoreductases > 1.3  Acting on the CH-CH group of donors > 1.3.5  With a quinone or related compound as acceptor > 1.3.5.5  this ortholog

This ortholog is 15-cis-phytoene desaturase.
KEGG ortholog K02293
Symbol: PDS, crtP
EC: 1.3.5.5

## Genes in model organisms
  Arabidopsis thaliana (thale cress): PDS3
  Oryza sativa japonica (Japanese rice): PDS
  Synechocystis sp. PCC 6803: pds

## Cross-references
  COG: COG3349
  GO: 0016166

## References
  Bartley GE et al. Two Arabidopsis thaliana carotene desaturases, phytoene desaturase and zeta-carotene desaturase, expressed in Escherichia coli, catalyze a poly-cis pathway to yield pro-lycopene. Eur J Biochem 259:396-403 (1999) PMID:9914519
  Schneider C et al. Phytoene desaturase: heterologous expression in an active state, purification, and biochemical properties. Protein Expr Purif 10:175-9 (1997) PMID:9226712
